Candidate Homo sapiens genes, from OCR of the figure and alias matching: EGLN2, EGLN1, EGLN3, NOS1, NOS2, EPAS1, HIF1A, ARNT, ARNT2, EPO, PPARA, HMOX2

Caption: Examples of genes (in red) within the HIF pathway in which positive selection has been identified in high-altitude populations. Activation of the HIF response involves prolyl hydroxylases (PHD), which, in the presence of oxygen, hydroxylates HIFα thus targeting it for destruction by the ubiquitin–proteasome pathway. Under hypoxic conditions, HIFα persists to combine with the constitutively present HIFβ, and this dimer acts as a transcription factor, influencing the expression of over 100 genes, which possess hypoxia response elements in their promoter regions, and play a role in the cellular and systemic response to hypoxia. The HIF response involves increasing oxygen delivery to hypoxic tissues (through effects on angiogenesis, vascular tone, and erythropoiesis) as well as modifying cell metabolism, proliferation, and survival pathways. High-altitude positive selection has been demonstrated in all parts of this pathway, but none of the alleles affected have been demonstrated in more than one population. Data summarized from []. HIF hypoxia-inducible factor, HRE hypoxia response elements, PHD prolyl hydroxylase
Paper: The human physiological impact of global deoxygenation. Daniel Martin, et al. J Physiol Sci. 2017;67(1):97-106. PMC5138252, F4
Pathway figure: Examples of genes (in red) within the HIF pathway in which positive selection has been identified in high-altitude populations
